MNXR121877: RXN-682.c

Reaction: N-(3-aminopropyl)hydroxylamine (MNXM12418) + NADP(+) (MNXM5) + H2O (WATER) = propane-1,3-diamine (MNXM350) + O2 (MNXM735438) + NADPH (MNXM738702)
Mass and charge balanced.
Compounds:
- N-(3-aminopropyl)hydroxylamine (MNXM12418; metacycM:CPD-1022), C3H11N2O, charge 1, SMILES [NH3+]CCCNO
- NADP(+) (MNXM5; chebi:58349), C21H25N7O17P3, charge -3, SMILES NC(=O)C1=CC=C[N+]([C@@H]2O[C@H](COP(=O)([O-])OP(=O)([O-])OC[C@H]3O[C@@H](N4C=NC5=C4N=CN=C5N)[C@H](OP(=O)([O-])[O-])[C@@H]3O)[C@@H](O)[C@H]2O)=C1
- H2O (WATER; mnx:WATER), H2O, charge 0, SMILES [H]O[H]
- propane-1,3-diamine (MNXM350; chebi:57484), C3H12N2, charge 2, SMILES [NH3+]CCC[NH3+]
- O2 (MNXM735438; chebi:15379), O2, charge 0, SMILES O=O
- NADPH (MNXM738702; chebi:57783), C21H26N7O17P3, charge -4, SMILES NC(=O)C1=CN([C@@H]2O[C@H](COP(=O)([O-])OP(=O)([O-])OC[C@H]3O[C@@H](N4C=NC5=C4N=CN=C5N)[C@H](OP(=O)([O-])[O-])[C@@H]3O)[C@@H](O)[C@H]2O)C=CC1
EC numbers: 1.14.13.M65

The same reaction in each source database:
- MetaCyc RXN-682: propane-1,3-diamine + dioxygen + NADPH => N-(3-aminopropyl)hydroxylamine + H2O + NADP+
- ModelSEED rxn24203 (RXN-682.c): NADPH + O2 + 1,3-Propanediamine = H2O + NADP + N4-hydroxy-1-aminopropane
